# [Skp1-protein]-hydroxyproline N-acetylglucosaminyltransferase
EC 2.4.1.229
Class: Transferases > Glycosyltransferases > Hexosyltransferases
Systematic name: UDP-N-acetyl-alpha-D-glucosamine:[Skp1-protein]-trans-4-hydroxy-L-proline N-acetyl-alpha-D-glucosaminyl-transferase
Also called: Skp1-HyPro GlcNAc-transferase; UDP-N-acetylglucosamine (GlcNAc):hydroxyproline polypeptide GlcNAc-transferase; UDP-GlcNAc:Skp1-hydroxyproline GlcNAc-transferase; UDP-GlcNAc:hydroxyproline polypeptide GlcNAc-transferase; UDP-N-acetyl-D-glucosamine:[Skp1-protein]-hydroxyproline N-acetyl-D-glucosaminyl-transferase

## Reaction
  UDP-N-acetyl-alpha-D-glucosamine + [Skp1-protein]-trans-4-hydroxy-L-proline = UDP + [Skp1-protein]-O-(N-acetyl-alpha-D-glucosaminyl)-trans-4-hydroxy-L-proline

## Substrates
  UDP-N-acetyl-alpha-D-glucosamine; [Skp1-protein]-trans-4-hydroxy-L-proline

## Products
  UDP; [Skp1-protein]-O-(N-acetyl-alpha-D-glucosaminyl)-trans-4-hydroxy-L-proline

## Comment
  Skp1 is a cytoplasmic and nuclear protein required for the ubiquitination of cell cycle regulatory proteins and transcriptional factors. In Dictyostelium Skp1 is modified by the linear pentasaccharide Galalpha1-6Galalpha1-L-Fucalpha1-2Galbeta1-3GlcNAc, which is attached to a hydroxyproline residue at position 143. This enzyme catalyses the first step in the building up of the pentasaccharide by attaching an N-acetylglucosaminyl group to the hydroxyproline residue. It requires dithiothreitol and a divalent cation for activity.

## Orthologs
  [Skp1-protein]-hydroxyproline N-acetylglucosaminyltransferase (GNT1, K12244)

## History
  EC 2.4.1.229 created 2003, modified 2013

## References
  Van Der Wel H et al. Molecular cloning and expression of a UDP-N-acetylglucosamine (GlcNAc):hydroxyproline polypeptide GlcNAc-transferase that modifies Skp1 in the cytoplasm of dictyostelium. J Biol Chem 277:46328-37 (2002) PMID:12244115
  Teng-Umnuay P et al. Identification of a UDP-GlcNAc:Skp1-hydroxyproline GlcNAc-transferase in the cytoplasm of Dictyostelium. J Biol Chem 274:36392-402 (1999) PMID:10593934
  West CM et al. Complex glycosylation of Skp1 in Dictyostelium: implications for the modification of other eukaryotic cytoplasmic and nuclear proteins. Glycobiology 12:17R-27R (2002) PMID:11886837
